# Metabolic pathways (part 24 of 40)
KEGG reference pathway map01100

Further reactions:
- Glycine <=> Hydrogen cyanide. Reaction R05704: Glycine + 2 Acceptor <=> Hydrogen cyanide + CO2 + 2 Reduced acceptor [EC 1.4.99.5]. Catalysed by hydrogen cyanide synthase HcnA (hcnA, K10814); hydrogen cyanide synthase HcnB (hcnB, K10815); hydrogen cyanide synthase HcnC (hcnC, K10816).
- Hydrogen cyanide <=> Ammonia. Reaction R00152: Hydrogen cyanide + 2 H2O <=> Ammonia + Formate [EC 3.5.5.-]. Catalysed by cyanide dihydratase (cynD, K18282).
- Ammonia <=> Hydroxylamine. Reaction R00143: Ammonia + NAD+ + H2O <=> Hydroxylamine + NADH + H+ [EC 1.7.1.10, 1.7.99.1]. Catalysed by hydroxylamine reductase (hcp, K05601); nitrite reductase (NO-forming) / hydroxylamine reductase (nirS, K15864).
- Ammonia <=> Carbamoyl phosphate. Reaction R00150: ATP + Ammonia + HCO3- <=> ADP + Carbamoyl phosphate + H2O [EC 2.7.2.2]. Catalysed by carbamate kinase (arcC, K00926).
- Carbamoyl phosphate + L-Aspartate <=> N-Carbamoyl-L-aspartate. Reaction R00484: N-Carbamoyl-L-aspartate + H2O <=> L-Aspartate + CO2 + Ammonia [EC 3.5.1.7]. Enzyme: ureidosuccinase.
- Carbamoyl phosphate + Oxamate <=> Oxalureate. Reaction R02937: Carbamoyl phosphate + Oxamate <=> Orthophosphate + Oxalureate [EC 2.1.3.5]. Catalysed by oxamate carbamoyltransferase (hpxY, K22601); oxamate carbamoyltransferase subunit AllF (allF, fdrA, K02381); oxamate carbamoyltransferase subunit AllG (allG, K28794); oxamate carbamoyltransferase subunit AllH (allH, K28795).
- Hydrogen cyanide <=> alpha-Aminopropiononitrile. Reaction R01410: Hydrogen cyanide + Acetaldehyde + Ammonia <=> alpha-Aminopropiononitrile + H2O.
- alpha-Aminopropiononitrile <=> Alanine. Reaction R03542: alpha-Aminopropiononitrile + 2 H2O <=> Alanine + Ammonia [EC 3.5.5.1]. Catalysed by nitrilase (K01501).
- Hydrogen cyanide <=> gamma-Amino-gamma-cyanobutanoate. Reaction R01650: Succinate semialdehyde + Hydrogen cyanide + Ammonia <=> gamma-Amino-gamma-cyanobutanoate + H2O.
- gamma-Amino-gamma-cyanobutanoate <=> Glutamate. Reaction R01887: gamma-Amino-gamma-cyanobutanoate + 2 H2O <=> Glutamate + Ammonia [EC 3.5.5.1]. Catalysed by nitrilase (K01501).
- Hydrogen cyanide + L-Cysteine <=> 3-Cyano-L-alanine. Reaction R03524: L-Cysteine + Hydrogen cyanide <=> Hydrogen sulfide + 3-Cyano-L-alanine [EC 4.4.1.9]. Catalysed by L-3-cyanoalanine synthase/ cysteine synthase (ATCYSC1, K13034).
- 3-Cyano-L-alanine <=> L-Aspartate. Reaction R00486: 3-Cyano-L-alanine + 2 H2O <=> L-Aspartate + Ammonia [EC 3.5.5.4]. Catalysed by beta-cyano-L-alanine hydratase/nitrilase (NIT4, K13035).
- L-Aspartate <=> N-Acetyl-L-aspartate. Reaction R00487: Acetyl-CoA + L-Aspartate <=> CoA + N-Acetyl-L-aspartate [EC 2.3.1.17]. Catalysed by aspartate N-acetyltransferase (NAT8L, K18309).
- L-Aspartate <=> N-Acetyl-L-aspartate. Reaction R00488: N-Acetyl-L-aspartate + H2O <=> Acetate + L-Aspartate [EC 3.5.1.15]. Catalysed by aspartoacylase (ASPA, aspA, K01437).
- Reaction R00491: L-Aspartate <=> D-Aspartate [EC 5.1.1.13]. Catalysed by aspartate racemase (racD, K01779).
- D-Aspartate <=> Oxaloacetate. Reaction R00359: D-Aspartate + H2O + Oxygen <=> Oxaloacetate + Ammonia + Hydrogen peroxide [EC 1.4.3.1, 1.4.3.15]. Catalysed by D-aspartate oxidase (DDO, K00272).
- Oxaloacetate <=> Pyruvate. Reaction R00217: Oxaloacetate <=> Pyruvate + CO2 [EC 1.1.1.38, 1.1.1.40, 4.1.1.112]. Catalysed by oxaloacetate decarboxylase (bcpA, K01003).
- Pyruvate <=> (S)-Lactate. Reaction R00196: (S)-Lactate + 2 Ferricytochrome c <=> Pyruvate + 2 Ferrocytochrome c + 2 H+ [EC 1.1.2.3]. Catalysed by L-lactate dehydrogenase (cytochrome) (CYB2, FCB2, K00101).
- (S)-Lactate <=> Acetate. Reaction R00319: (S)-Lactate + Oxygen <=> Acetate + CO2 + H2O [EC 1.13.12.4]. Catalysed by lactate 2-monooxygenase (K00467).
- Acetate <=> Acetyl-CoA. Reaction R00227: Acetyl-CoA + H2O <=> CoA + Acetate [EC 3.1.2.1]. Catalysed by acetyl-CoA hydrolase (ACH1, K01067).
- Acetate <=> Acetyl-CoA. Reaction R00229: ATP + Acetate + CoA <=> ADP + Acetyl-CoA + Orthophosphate [EC 6.2.1.13]. Catalysed by acetate---CoA ligase (ADP-forming) subunit alpha (acdA, K01905); acetate---CoA ligase (ADP-forming) subunit beta (acdB, K22224); acetate---CoA ligase (ADP-forming) (acdAB, K24012).
- Acetate <=> Acetyl adenylate. Reaction R00316: ATP + Acetate <=> Diphosphate + Acetyl adenylate [EC 6.2.1.1]. Catalysed by acetyl-CoA synthetase (ACSS1_2, acs, K01895); acetate/butyrate---CoA ligase (AAE7, ACN1, K01913).
- Acetyl adenylate <=> Acetyl-CoA. Reaction R00236: Acetyl adenylate + CoA <=> AMP + Acetyl-CoA [EC 6.2.1.1]. Catalysed by acetyl-CoA synthetase (ACSS1_2, acs, K01895); acetate/butyrate---CoA ligase (AAE7, ACN1, K01913).
- (S)-Lactate <=> Acetaldehyde. Reaction R00753: (S)-Lactate <=> Formate + Acetaldehyde [EC 4.1.2.36]. Enzyme: lactate aldolase.
- Acetaldehyde <=> Acetate. Reaction R00710: Acetaldehyde + NAD+ + H2O <=> Acetate + NADH + H+ [EC 1.2.1.3, 1.2.1.5]. Catalysed by aldehyde dehydrogenase (NAD+) (ALDH, K00128); aldehyde dehydrogenase family 9 member A1 (ALDH9A1, K00149); aldehyde dehydrogenase family 7 member A1 (ALDH7A1, K14085); alcohol / (R,R)-butanediol / aldehyde dehydrogenase (adh, K28615).
- Acetaldehyde <=> Acetate. Reaction R00711: Acetaldehyde + NADP+ + H2O <=> Acetate + NADPH + H+ [EC 1.2.1.4, 1.2.1.5, 1.2.1.-]. Catalysed by aldehyde dehydrogenase (NAD(P)+) (ALDH3, K00129); aldehyde dehydrogenase (aldB, K00138).
- Acetaldehyde <=> Phosphonoacetaldehyde. Reaction R00747: Phosphonoacetaldehyde + H2O <=> Acetaldehyde + Orthophosphate [EC 3.11.1.1]. Catalysed by phosphonoacetaldehyde hydrolase (phnX, K05306).
- Phosphonoacetaldehyde <=> Phosphonoacetate. Reaction R04251: Phosphonoacetaldehyde + NAD+ + H2O <=> Phosphonoacetate + NADH + H+ [EC 1.2.1.-]. Catalysed by phosphonoacetaldehyde dehydrogenase (phnY, K00206).
- Phosphonoacetate <=> Acetate. Reaction R00318: Phosphonoacetate + H2O <=> Acetate + Orthophosphate [EC 3.11.1.2]. Catalysed by phosphonoacetate hydrolase (phnA, K19670).
- Phosphonoacetaldehyde <=> 2-Hydroxyethylphosphonate. Reaction R09478: 2-Hydroxyethylphosphonate + NAD+ <=> Phosphonoacetaldehyde + NADH + H+ [EC 1.1.1.309]. Catalysed by phosphonoacetaldehyde reductase (phpC, K12904).
- 2-Hydroxyethylphosphonate <=> Methylphosphonate. Reaction R10191: 2-Hydroxyethylphosphonate + Oxygen <=> Methylphosphonate + HCO3- [EC 1.13.11.73]. Catalysed by methylphosphonate synthase (mpnS, K18049).
- Methylphosphonate <=> alpha-D-Ribose 1-methylphosphonate 5-triphosphate. Reaction R10185: ATP + Methylphosphonate <=> alpha-D-Ribose 1-methylphosphonate 5-triphosphate + Adenine [EC 2.7.8.37]. Catalysed by alpha-D-ribose 1-methylphosphonate 5-triphosphate synthase subunit PhnL (phnL, K05780); alpha-D-ribose 1-methylphosphonate 5-triphosphate synthase subunit PhnI (phnI, K06164); alpha-D-ribose 1-methylphosphonate 5-triphosphate synthase subunit PhnH (phnH, K06165); alpha-D-ribose 1-methylphosphonate 5-triphosphate synthase subunit PhnG (phnG, K06166).
- alpha-D-Ribose 1-methylphosphonate 5-triphosphate <=> alpha-D-Ribose 1-methylphosphonate 5-phosphate. Reaction R10186: alpha-D-Ribose 1-methylphosphonate 5-triphosphate + H2O <=> alpha-D-Ribose 1-methylphosphonate 5-phosphate + Diphosphate [EC 3.6.1.63]. Catalysed by alpha-D-ribose 1-methylphosphonate 5-triphosphate diphosphatase (phnM, K06162).
- alpha-D-Ribose 1-methylphosphonate 5-phosphate <=> alpha-D-Ribose 1,2-cyclic phosphate 5-phosphate. Reaction R10204: alpha-D-Ribose 1-methylphosphonate 5-phosphate + S-Adenosyl-L-methionine + Reduced acceptor <=> alpha-D-Ribose 1,2-cyclic phosphate 5-phosphate + Methane + L-Methionine + 5'-Deoxyadenosine + Acceptor [EC 4.7.1.1]. Catalysed by alpha-D-ribose 1-methylphosphonate 5-phosphate C-P lyase (phnJ, K06163).
- alpha-D-Ribose 1,2-cyclic phosphate 5-phosphate <=> D-Ribose 1,5-bisphosphate. Reaction R10205: alpha-D-Ribose 1,2-cyclic phosphate 5-phosphate + H2O <=> D-Ribose 1,5-bisphosphate [EC 3.1.4.55]. Catalysed by phosphoribosyl 1,2-cyclic phosphate phosphodiesterase (phnP, K06167).
- D-Ribose 1,5-bisphosphate <=> 5-Phospho-alpha-D-ribose 1-diphosphate. Reaction R06836: D-Ribose 1,5-bisphosphate + ATP <=> 5-Phospho-alpha-D-ribose 1-diphosphate + ADP [EC 2.7.4.23]. Catalysed by ribose 1,5-bisphosphokinase (phnN, K05774).
- Acetaldehyde <=> 3-Oxopropanoate. Reaction R06973: 3-Oxopropanoate <=> Acetaldehyde + CO2 [EC 4.2.1.155, 4.1.1.-]. Enzyme: (methylthio)acryloyl-CoA hydratase.
- (S)-Lactate <=> Lactoyl-CoA. Reaction R01449: Lactoyl-CoA + Propanoate <=> (S)-Lactate + Propanoyl-CoA [EC 2.8.3.1]. Catalysed by propionate CoA-transferase (pct, K01026).
- Lactoyl-CoA <=> Propenoyl-CoA. Reaction R02963: Lactoyl-CoA <=> Propenoyl-CoA + H2O [EC 4.2.1.54]. Catalysed by lactoyl-CoA dehydratase subunit alpha (lcdA, K20626); lactoyl-CoA dehydratase subunit beta (lcdB, K20627).
- Reaction R01450: (S)-Lactate <=> (R)-Lactate [EC 5.1.2.1]. Catalysed by lactate racemase (larA, K22373).
- (R)-Lactate <=> Methylglyoxal. Reaction R09796: (R)-Lactate <=> Methylglyoxal + H2O [EC 4.2.1.130]. Catalysed by D-lactate dehydratase / protein deglycase (hchA, K05523); D-lactate dehydratase (DJ1D, K18881); D-lactate dehydratase (GLX3, HSP31, K22211).
- Methylglyoxal <=> Pyruvate. Reaction R00203: Methylglyoxal + NAD+ + H2O <=> Pyruvate + NADH + H+ [EC 1.2.1.22, 1.2.1.23]. Catalysed by lactaldehyde dehydrogenase / glycolaldehyde dehydrogenase (aldA, K07248).
- Pyruvate <=> (R)-Lactate. Reaction R00197: (R)-Lactate + 2 Ferricytochrome c <=> Pyruvate + 2 Ferrocytochrome c + 2 H+ [EC 1.1.2.4]. Catalysed by D-lactate dehydrogenase (cytochrome) (LDHD, dld, K00102).
- Pyruvate <=> (R)-Lactate. Reaction R00198: (R)-Lactate + 2 Ferricytochrome c-553 <=> Pyruvate + 2 Ferrocytochrome c-553 + 2 H+ [EC 1.1.2.5]. Enzyme: D-lactate dehydrogenase (cytochrome c-553).
- Pyruvate <=> Acetyl phosphate. Reaction R00207: Pyruvate + Orthophosphate + Oxygen <=> Acetyl phosphate + Hydrogen peroxide + CO2 [EC 1.2.3.3]. Catalysed by pyruvate oxidase (spxB, poxL, K00158).
- Acetyl phosphate <=> Acetate. Reaction R00317: Acetyl phosphate + H2O <=> Acetate + Orthophosphate [EC 3.6.1.7]. Catalysed by acylphosphatase (acyP, K01512).
- Acetyl phosphate <=> Acetate. Reaction R00320: Diphosphate + Acetate <=> Orthophosphate + Acetyl phosphate [EC 2.7.2.12]. Enzyme: acetate kinase (diphosphate).
- Pyruvate <=> Acetyl-CoA. Reaction R00209: Pyruvate + CoA + NAD+ <=> Acetyl-CoA + CO2 + NADH + H+ [EC 1.2.1.104]. Catalysed by pyruvate dehydrogenase E1 component subunit alpha (PDHA, pdhA, K00161); pyruvate dehydrogenase E1 component subunit beta (PDHB, pdhB, K00162); pyruvate dehydrogenase E1 component (aceE, K00163); dihydrolipoyl dehydrogenase (DLD, lpd, K00382); pyruvate dehydrogenase E2 component (dihydrolipoyllysine-residue acetyltransferase) (DLAT, aceF, K00627).
- Pyruvate <=> Acetyl-CoA. Reaction R00212: Acetyl-CoA + Formate <=> CoA + Pyruvate [EC 2.3.1.54]. Catalysed by formate C-acetyltransferase (pflD, K00656).
- Pyruvate <=> (R)-Lactate. Reaction R00297: (R)-Lactate + Acceptor <=> Pyruvate + Reduced acceptor [EC 1.1.99.6]. Catalysed by D-lactate dehydrogenase (dld, K18930); D-lactate dehydrogenase (acceptor) (dld, K21836).
- Pyruvate <=> (S)-Lactate. Reaction R00703: (S)-Lactate + NAD+ <=> Pyruvate + NADH + H+ [EC 1.1.1.27]. Catalysed by L-lactate dehydrogenase (LDH, ldh, K00016).
- Pyruvate <=> (R)-Lactate. Reaction R00704: (R)-Lactate + NAD+ <=> Pyruvate + NADH + H+ [EC 1.1.1.28]. Catalysed by D-lactate dehydrogenase (quinone) (dld, K03777); D-lactate dehydrogenase (ldhA, K03778).
- Pyruvate <=> L-Cysteine. Reaction R00782: L-Cysteine + H2O <=> Hydrogen sulfide + Pyruvate + Ammonia [EC 4.4.1.1, 4.4.1.13, 4.4.1.28]. Catalysed by kynurenine---oxoglutarate transaminase / cysteine-S-conjugate beta-lyase / glutamine---phenylpyruvate transaminase (CCBL, K00816); cystathionine gamma-lyase (CTH, K01758); cysteine-S-conjugate beta-lyase (metC, K01760); cysteine-S-conjugate beta-lyase (patB, malY, K14155); cystathionine gamma-lyase / homocysteine desulfhydrase (mccB, K17217); L-cysteine desulfidase (K20021); L-cysteine desulfhydrase (LCD, K22207); L-cysteine desulfidase (cds1, K28981).
- L-Cysteine <=> L-Cystine. Reaction R00892: 2 L-Cysteine + NAD+ <=> L-Cystine + H+ + NADH [EC 1.8.1.6]. Enzyme: cystine reductase.
- L-Cystine <=> Thiocysteine. Reaction R02408: L-Cystine + H2O <=> Pyruvate + Ammonia + Thiocysteine [EC 4.4.1.1, 4.4.1.13, 4.4.1.35]. Catalysed by kynurenine---oxoglutarate transaminase / cysteine-S-conjugate beta-lyase / glutamine---phenylpyruvate transaminase (CCBL, K00816); cystathionine gamma-lyase (CTH, K01758); cysteine-S-conjugate beta-lyase (metC, K01760); cysteine-S-conjugate beta-lyase (patB, malY, K14155); cystathionine gamma-lyase / homocysteine desulfhydrase (mccB, K17217); L-cystine beta-lyase (CORI3, K21623).
- L-Cystine <=> S-Sulfo-L-cysteine. Reaction R02409: L-Cystine + Sulfate <=> S-Sulfo-L-cysteine + L-Cysteine [EC 1.8.4.3]. Enzyme: glutathione---CoA-glutathione transhydrogenase.
- S-Sulfo-L-cysteine <=> L-Cysteine. Reaction R10409: S-Sulfo-L-cysteine + Glutaredoxin <=> L-Cysteine + Sulfite + Glutaredoxin disulfide.
- L-Cysteine <=> S-Glutathionyl-L-cysteine. Reaction R00900: L-Cysteine + Glutathione + NADP+ <=> S-Glutathionyl-L-cysteine + NADPH [EC 1.8.1.10, 1.8.1.9]. Enzyme: CoA-glutathione reductase.
- S-Glutathionyl-L-cysteine <=> S-Sulfo-L-cysteine. Reaction R04860: S-Glutathionyl-L-cysteine + Sulfate <=> S-Sulfo-L-cysteine + Glutathione [EC 1.8.4.3]. Enzyme: glutathione---CoA-glutathione transhydrogenase.
- L-Cysteine <=> L-Cysteate. Reaction R00901: L-Cysteine + Sulfite <=> Hydrogen sulfide + L-Cysteate [EC 4.4.1.10]. Enzyme: cysteine lyase.
- L-Cysteate <=> 3-Sulfopyruvate. Reaction R02433: L-Cysteate + 2-Oxoglutarate <=> 3-Sulfopyruvate + L-Glutamate [EC 2.6.1.1]. Catalysed by aspartate aminotransferase, chloroplastic (ASP5, K00811); aspartate aminotransferase (aspB, K00812); aspartate aminotransferase (aspC, K00813); aspartate aminotransferase (yhdR, K11358); aspartate aminotransferase, cytoplasmic (GOT1, AAT2, K14454); aspartate aminotransferase, mitochondrial (GOT2, K14455).
- L-Cysteate <=> Pyruvate. Reaction R07634: L-Cysteate + H2O <=> Pyruvate + HSO3- + Ammonia [EC 4.4.1.25]. Catalysed by L-cysteate sulfo-lyase (cuyA, K17950).
- Pyruvate <=> D-Alanine. Reaction R01148: D-Alanine + 2-Oxoglutarate <=> Pyruvate + D-Glutamate [EC 2.6.1.21]. Catalysed by D-alanine transaminase (dat, K00824).
- D-Alanine <=> D-Alanyl-D-alanine. Reaction R01150: ATP + 2 D-Alanine <=> ADP + Orthophosphate + D-Alanyl-D-alanine [EC 6.3.2.4]. Catalysed by D-alanine-D-alanine ligase (ddl, K01921).
- D-Alanine <=> O-D-Alanyl-poly(ribitol phosphate). Reaction R02718: ATP + D-Alanine + Poly(ribitol phosphate) <=> AMP + Diphosphate + O-D-Alanyl-poly(ribitol phosphate) [EC 6.1.1.13]. Catalysed by D-alanine--poly(phosphoribitol) ligase subunit 1 (dltA, K03367); D-alanine--poly(phosphoribitol) ligase subunit 2 (dltC, K14188).
- Pyruvate <=> D-Alanine. Reaction R01344: D-Amino acid + Pyruvate <=> 2-Oxo acid + D-Alanine [EC 2.6.1.21]. Catalysed by D-alanine transaminase (dat, K00824).
- Pyruvate <=> (S)-Lactate. Reaction R01447: (S)-Lactate + Oxaloacetate <=> (S)-Malate + Pyruvate [EC 1.1.99.7]. Enzyme: lactate---malate transhydrogenase.
- Pyruvate <=> Mercaptopyruvate. Reaction R03105: Mercaptopyruvate + Thioredoxin <=> Hydrogen sulfide + Pyruvate + Thioredoxin disulfide [EC 2.8.1.2]. Catalysed by thiosulfate/3-mercaptopyruvate sulfurtransferase (TST, MPST, K01011).
- Mercaptopyruvate <=> L-Cysteine. Reaction R00895: L-Cysteine + 2-Oxoglutarate <=> Mercaptopyruvate + L-Glutamate [EC 2.6.1.1, 2.6.1.3]. Catalysed by cysteine transaminase (CISD1, K23885).
- Reaction R00903: L-Cysteine <=> D-Cysteine [EC 5.1.1.10]. Catalysed by amino-acid racemase (racX, ygeA, K25316); amino-acid racemase (alr, bsrV, K25317).
- D-Cysteine <=> Pyruvate. Reaction R01874: D-Cysteine + H2O <=> Hydrogen sulfide + Ammonia + Pyruvate [EC 4.4.1.15]. Catalysed by D-cysteine desulfhydrase (dcyD, K05396).
- Pyruvate <=> Acetate. Reaction R03145: Pyruvate + Ubiquinone + H2O <=> Acetate + Ubiquinol + CO2 [EC 1.2.5.1]. Catalysed by pyruvate dehydrogenase (quinone) (poxB, K00156).
- Pyruvate <=> 3-Sulfinylpyruvate. Reaction R04861: 3-Sulfinylpyruvate + H2O <=> Sulfite + Pyruvate. Non-enzymatic.
- 3-Sulfinylpyruvate <=> 3-Sulfino-L-alanine. Reaction R02619: 3-Sulfino-L-alanine + 2-Oxoglutarate <=> 3-Sulfinylpyruvate + L-Glutamate [EC 2.6.1.1]. Catalysed by aspartate aminotransferase, chloroplastic (ASP5, K00811); aspartate aminotransferase (aspB, K00812); aspartate aminotransferase (aspC, K00813); aspartate aminotransferase (yhdR, K11358); aspartate aminotransferase, cytoplasmic (GOT1, AAT2, K14454); aspartate aminotransferase, mitochondrial (GOT2, K14455).
- 3-Sulfino-L-alanine <=> Sulfur dioxide. Reaction R00863: 3-Sulfino-L-alanine <=> L-Alanine + Sulfur dioxide [EC 4.1.1.12]. Catalysed by aspartate 4-decarboxylase (asdA, K09758).
- 3-Sulfino-L-alanine <=> L-Cysteine. Reaction R00893: L-Cysteine + Oxygen <=> 3-Sulfino-L-alanine [EC 1.13.11.20]. Catalysed by cysteine dioxygenase (CDO1, K00456).
- L-Cysteine <=> L-Cystine. Reaction R01113: L-Cystine + 2 Glutathione <=> Glutathione disulfide + 2 L-Cysteine [EC 1.8.4.4]. Enzyme: glutathione---cystine transhydrogenase.
- L-Cysteine + [Enzyme]-cysteine <=> [Enzyme]-S-sulfanylcysteine. Reaction R07460: [Enzyme]-cysteine + L-Cysteine <=> [Enzyme]-S-sulfanylcysteine + L-Alanine [EC 2.8.1.7]. Catalysed by cysteine desulfurase (iscS, NFS1, K04487).
- 3-Sulfino-L-alanine <=> Hypotaurine. Reaction R02466: 3-Sulfino-L-alanine <=> Hypotaurine + CO2 [EC 4.1.1.15, 4.1.1.29]. Catalysed by glutamate decarboxylase (gadB, gadA, K01580); sulfinoalanine decarboxylase / aspartate 1-decarboxylase (GADL1, CSAD, K18966).
- Hypotaurine <=> Taurine. Reaction R01681: Hypotaurine + NAD+ + H2O <=> Taurine + NADH + H+.
- Taurine <=> L-Cysteate. Reaction R01682: L-Cysteate <=> Taurine + CO2 [EC 4.1.1.122, 4.1.1.15, 4.1.1.29]. Catalysed by glutamate decarboxylase (gadB, gadA, K01580); sulfinoalanine decarboxylase / aspartate 1-decarboxylase (GADL1, CSAD, K18966).
- Taurine <=> Sulfoacetaldehyde. Reaction R01684: Taurine + 2-Oxoglutarate <=> Sulfoacetaldehyde + L-Glutamate [EC 2.6.1.55]. Catalysed by taurine---2-oxoglutarate transaminase (toa, K15372).
- Sulfoacetaldehyde <=> 2-Hydroxyethanesulfonate. Reaction R02600: Sulfoacetaldehyde + NADPH + H+ <=> 2-Hydroxyethanesulfonate + NADP+ [EC 1.1.1.313]. Catalysed by sulfoacetaldehyde reductase (isfD, K15373).
- 2-Hydroxyethanesulfonate <=> Acetaldehyde. Reaction R12763: 2-Hydroxyethanesulfonate <=> Acetaldehyde + Sulfite [EC 4.4.1.38]. Catalysed by isethionate sulfite-lyase (islA, K25261); isethionate sulfite-lyase activating enzyme (islB, K25262).
- Sulfoacetaldehyde <=> Acetyl phosphate. Reaction R05651: Sulfoacetaldehyde + Orthophosphate <=> Acetyl phosphate + Sulfite [EC 2.3.3.15]. Catalysed by sulfoacetaldehyde acetyltransferase (xsc, K03852).
- Taurine <=> Sulfoacetaldehyde. Reaction R01685: Taurine + H2O + 2 Ferricytochrome c <=> Sulfoacetaldehyde + Ammonia + 2 Ferrocytochrome c + 2 H+ [EC 1.4.2.-]. Catalysed by taurine dehydrogenase small subunit (tauX, K07255); taurine dehydrogenase large subunit (tauY, K07256).
- Taurine <=> Sulfoacetaldehyde. Reaction R05652: Taurine + Pyruvate <=> Sulfoacetaldehyde + L-Alanine [EC 2.6.1.77]. Catalysed by taurine-pyruvate aminotransferase (tpa, K03851).
- Hypotaurine <=> Taurine. Reaction R12959: Hypotaurine + NADPH + H+ + Oxygen <=> Taurine + NADP+ + H2O [EC 1.8.1.-]. Catalysed by dimethylaniline monooxygenase (N-oxide forming) / hypotaurine monooxygenase (FMO, K00485).
- Pyruvate <=> (R)-Lactate. Reaction R11591: (R)-Lactate + Quinone <=> Pyruvate + Hydroquinone [EC 1.1.5.12]. Catalysed by D-lactate dehydrogenase (quinone) (dld, K03777).
- Pyruvate <=> (R)-Lactate. Reaction R11593: Pyruvate + (R)-2-Hydroxyglutarate <=> (R)-Lactate + 2-Oxoglutarate [EC 1.1.99.40]. Catalysed by (R)-2-hydroxyglutarate---pyruvate transhydrogenase (DLD3, K21618).
- Pyruvate <=> (R)-Lactate. Reaction R13049: (R)-Lactate + 2 NAD+ + 2 Reduced ferredoxin <=> Pyruvate + 2 NADH + 2 Oxidized ferredoxin [EC 1.1.1.436]. Catalysed by lactate dehydrogenase (NAD+,ferredoxin) subunit LctD (lctD, K26113); lactate dehydrogenase (NAD+,ferredoxin) subunit LctC (lctC, K26114); lactate dehydrogenase (NAD+,ferredoxin) subunit LctB (lctB, K26115).
- Pyruvate <=> (S)-Lactate. Reaction R13050: (S)-Lactate + 2 NAD+ + 2 Reduced ferredoxin <=> Pyruvate + 2 NADH + 2 Oxidized ferredoxin [EC 1.1.1.436]. Catalysed by lactate dehydrogenase (NAD+,ferredoxin) subunit LctD (lctD, K26113); lactate dehydrogenase (NAD+,ferredoxin) subunit LctC (lctC, K26114); lactate dehydrogenase (NAD+,ferredoxin) subunit LctB (lctB, K26115).
- Mercaptopyruvate <=> L-Cysteine. Reaction R00896: L-Cysteine + 2-Oxoglutarate <=> Mercaptopyruvate + Glutamate [EC 2.6.1.1]. Catalysed by aspartate aminotransferase, chloroplastic (ASP5, K00811); aspartate aminotransferase (aspB, K00812); aspartate aminotransferase (aspC, K00813); aspartate aminotransferase (yhdR, K11358); aspartate aminotransferase, cytoplasmic (GOT1, AAT2, K14454); aspartate aminotransferase, mitochondrial (GOT2, K14455).
- Methylglyoxal <=> Pyruvate. Reaction R00205: Methylglyoxal + NADP+ + H2O <=> Pyruvate + NADPH + H+ [EC 1.2.1.49]. Enzyme: 2-oxoaldehyde dehydrogenase (NADP+).
- Methylglyoxal <=> Hydroxyacetone. Reaction R02528: Methylglyoxal + NADPH + H+ <=> Hydroxyacetone + NADP+ [EC 1.1.1.-]. Catalysed by NADP-dependent alcohol dehydrogenase (yqhD, K08325).
- Methylglyoxal <=> Hydroxyacetone. Reaction R10718: Methylglyoxal + NADH + H+ <=> Hydroxyacetone + NAD+ [EC 1.1.1.-]. Catalysed by methylglyoxal reductase (ydjG, K18471).
- Oxaloacetate <=> Phosphoenolpyruvate. Reaction R00346: Diphosphate + Oxaloacetate <=> Orthophosphate + Phosphoenolpyruvate + CO2 [EC 4.1.1.38]. Catalysed by phosphoenolpyruvate carboxykinase (diphosphate) (PEPCK, K20370).
- Phosphoenolpyruvate <=> Pyruvate. Reaction R02320: Nucleoside triphosphate + Pyruvate <=> NDP + Phosphoenolpyruvate [EC 2.7.1.40]. Catalysed by pyruvate kinase (PK, pyk, K00873); pyruvate kinase isozymes R/L (PKLR, K12406).
- Phosphoenolpyruvate <=> Enolpyruvoyl-2-diphospho-5'-guanosine. Reaction R12646: Phosphoenolpyruvate + GTP <=> Enolpyruvoyl-2-diphospho-5'-guanosine + Diphosphate [EC 2.7.7.105]. Catalysed by 2-phospho-L-lactate/phosphoenolpyruvate guanylyltransferase (cofC, fbiD, K14941).
- Enolpyruvoyl-2-diphospho-5'-guanosine <=> Dehydro coenzyme F420-0. Reaction R12648: Enolpyruvoyl-2-diphospho-5'-guanosine + 7,8-Didemethyl-8-hydroxy-5-deazariboflavin <=> GMP + Dehydro coenzyme F420-0 [EC 2.7.8.28]. Catalysed by LPPG:FO 2-phospho-L-lactate transferase (cofD, K11212).
- Dehydro coenzyme F420-0 <=> Coenzyme F420-0. Reaction R12720: Coenzyme F420-0 + FMN <=> Dehydro coenzyme F420-0 + Reduced FMN [EC 1.3.8.17]. Catalysed by dehydro coenzyme F420 reductase / coenzyme F420-0:L-glutamate ligase / coenzyme F420-1:gamma-L-glutamate ligase (fbiB, K24998).
- Oxaloacetate <=> L-Aspartate. Reaction R00357: L-Aspartate + H2O + Oxygen <=> Oxaloacetate + Ammonia + Hydrogen peroxide [EC 1.4.3.16, 1.4.3.2]. Catalysed by L-aspartate oxidase (nadB, K00278); L-amino-acid oxidase (IL4I1, K03334).
- Oxaloacetate <=> Pyruvate. Reaction R12212: Oxaloacetate + 2 Sodium cation <=> Pyruvate + CO2 + 2 Sodium cation [EC 7.2.4.2]. Catalysed by oxaloacetate decarboxylase (Na+ extruding) subunit alpha (oadA, K01571); oxaloacetate decarboxylase (Na+ extruding) subunit gamma (oadG, K01573); carboxybiotin decarboxylase (madB, oadB, K20509).
- Glycine + Glyoxylate <=> D-erythro-3-Hydroxyaspartate. Reaction R09718: D-erythro-3-Hydroxyaspartate <=> Glycine + Glyoxylate [EC 4.1.3.41]. Catalysed by 3-hydroxy-D-aspartate aldolase (dhaa, bhcC, K18425).
- D-erythro-3-Hydroxyaspartate <=> Iminoaspartate. Reaction R13464: D-erythro-3-Hydroxyaspartate <=> Iminoaspartate + H2O [EC 4.2.1.184]. Catalysed by (3S)-3-hydroxy-D-aspartate dehydratase (bhcB, K28180).
- Glycine <=> N,N-Dimethylglycine. Reaction R10060: 2 S-Adenosyl-L-methionine + Glycine <=> 2 S-Adenosyl-L-homocysteine + N,N-Dimethylglycine [EC 2.1.1.156]. Catalysed by glycine/sarcosine N-methyltransferase (gsmt, K18896); glycine/sarcosine/dimethylglycine N-methyltransferase (gsmt-sdmt, K24071).
- N,N-Dimethylglycine <=> Betaine. Reaction R07244: S-Adenosyl-L-methionine + N,N-Dimethylglycine <=> S-Adenosyl-L-homocysteine + Betaine [EC 2.1.1.157, 2.1.1.161, 2.1.1.162]. Catalysed by dimethylglycine N-methyltransferase (bsmB, K13042).
- N,N-Dimethylglycine <=> Betaine. Reaction R12787: Betaine + Co(I) corrinoid protein <=> N,N-Dimethylglycine + Methyl-Co(III) corrinoid protein [EC 2.1.1.376]. Catalysed by glycine betaine---corrinoid protein Co-methyltransferase (mtgB, K25220).
- L-Threonine <=> L-Threonine O-3-phosphate. Reaction R06531: L-Threonine + ATP <=> L-Threonine O-3-phosphate + ADP [EC 2.7.1.177]. Catalysed by L-threonine kinase (pduX, K16651).
- L-Threonine O-3-phosphate <=> D-1-Aminopropan-2-ol O-phosphate. Reaction R06530: L-Threonine O-3-phosphate <=> D-1-Aminopropan-2-ol O-phosphate + CO2 [EC 4.1.1.81]. Catalysed by threonine-phosphate decarboxylase (cobD, K04720).
- Glyoxylate <=> Glycolate. Reaction R00717: Glycolate + NAD+ <=> Glyoxylate + NADH + H+ [EC 1.1.1.26, 1.1.1.29]. Catalysed by glyoxylate reductase (gyaR, GOR1, K00015); glycerate dehydrogenase (hprA, K00018); glycerate dehydrogenase (HPR1, K15893).
- 2-Oxoglutarate <=> Succinyl-CoA. Reaction R08549: 2-Oxoglutarate + CoA + NAD+ <=> Succinyl-CoA + CO2 + NADH + H+ [EC 1.2.1.105]. Catalysed by 2-oxoglutarate dehydrogenase E1 component (OGDH, sucA, K00164); dihydrolipoyl dehydrogenase (DLD, lpd, K00382); 2-oxoglutarate dehydrogenase E2 component (dihydrolipoamide succinyltransferase) (DLST, sucB, K00658); multifunctional 2-oxoglutarate metabolism enzyme (kgd, K01616).
- D-Glutamate <=> D-Glutamine. Reaction R01579: D-Glutamine + H2O <=> D-Glutamate + Ammonia [EC 3.5.1.2, 3.5.1.35, 3.5.1.38]. Catalysed by glutaminase (glsA, GLS, K01425); glutamin-(asparagin-)ase (aspQ, ansB, K05597); phosphoribosylformylglycinamidine synthase subunit PurQ / glutaminase (purQ, K23265).
- D-Glutamate <=> 5-Oxo-D-proline. Reaction R01583: D-Glutamate <=> 5-Oxo-D-proline + H2O [EC 4.2.1.48]. Catalysed by D-glutamate cyclase (DGLUCY, K22210).
- Reaction R00579: L-Glutamine <=> D-Glutamine [EC 5.1.1.10]. Catalysed by amino-acid racemase (racX, ygeA, K25316); amino-acid racemase (alr, bsrV, K25317).
- (S)-Malate <=> (S)-Lactate. Reaction R11074: (S)-Malate <=> (S)-Lactate + CO2 [EC 4.1.1.101]. Catalysed by malolactic enzyme (mleA, mleS, K22212).
- (3S)-Citramalyl-CoA <=> Itaconyl-CoA. Reaction R02491: (3S)-Citramalyl-CoA <=> Itaconyl-CoA + H2O [EC 4.2.1.56]. Catalysed by itaconyl-CoA hydratase (ich-Y, K18290); itaconyl-CoA hydratase / mesaconyl-C4 CoA hydratase (ich-P, K18291).
- (3S)-Citramalyl-CoA <=> (S)-2-Methylmalate. Reaction R03153: Acetyl-CoA + (S)-2-Methylmalate <=> Acetate + (3S)-Citramalyl-CoA [EC 2.8.3.11]. Enzyme: citramalate CoA-transferase.
- (S)-2-Methylmalate <=> Pyruvate. Reaction R00325: (S)-2-Methylmalate <=> Acetate + Pyruvate [EC 4.1.3.22]. Enzyme: citramalate lyase.
- (S)-2-Methylmalate <=> Mesaconate. Reaction R03693: (S)-2-Methylmalate <=> Mesaconate + H2O [EC 4.2.1.34]. Enzyme: (S)-2-methylmalate dehydratase.
- Mesaconate <=> 2-Methylfumaryl-CoA. Reaction R03695: Mesaconate + CoA <=> 2-Methylfumaryl-CoA + H2O.
- (3S)-Citramalyl-CoA <=> (S)-2-Methylmalate. Reaction R03154: Succinyl-CoA + (S)-2-Methylmalate <=> Succinate + (3S)-Citramalyl-CoA [EC 2.8.3.22]. Catalysed by succinyl-CoA:(S)-malate CoA-transferase subunit A (smtA1, K14471); succinyl-CoA:(S)-malate CoA-transferase subunit B (smtB, K14472); itaconate CoA-transferase (ict-P, K18289).
- trans,trans-Farnesyl diphosphate <=> Aristolochene. Reaction R02307: trans,trans-Farnesyl diphosphate <=> Aristolochene + Diphosphate [EC 4.2.3.9]. Catalysed by aristolochene synthase (ARI1, K14180).
- trans,trans-Farnesyl diphosphate <=> delta-Cadinene. Reaction R02311: trans,trans-Farnesyl diphosphate <=> delta-Cadinene + Diphosphate [EC 4.2.3.13]. Catalysed by (+)-delta-cadinene synthase (CDN1, K14183); alpha-copaene/(+)-delta-cadinene synthase (TPS1, K22065).
- trans,trans-Farnesyl diphosphate <=> Squalene. Reaction R06223: 2 trans,trans-Farnesyl diphosphate + NADPH + H+ <=> Squalene + 2 Diphosphate + NADP+ [EC 2.5.1.21]. Catalysed by farnesyl-diphosphate farnesyltransferase (FDFT1, K00801).
- Squalene <=> (S)-2,3-Epoxysqualene. Reaction R12355: Squalene + 2 Ferrocytochrome b5 + Oxygen + 2 H+ <=> (S)-2,3-Epoxysqualene + 2 Ferricytochrome b5 + H2O [EC 1.14.19.-]. Catalysed by alternative squalene epoxidase (AltSQE, K23485).
- trans,trans-Farnesyl diphosphate <=> (1E,4S,5E,7R)-Germacra-1(10),5-dien-11-ol. Reaction R07647: trans,trans-Farnesyl diphosphate + H2O <=> (1E,4S,5E,7R)-Germacra-1(10),5-dien-11-ol + Diphosphate [EC 4.2.3.22]. Catalysed by germacradienol/geosmin synthase (cyc2, K10187).
- trans,trans-Farnesyl diphosphate <=> (-)-alpha-Bisabolol. Reaction R08370: trans,trans-Farnesyl diphosphate <=> (E)-alpha-Bisabolene + Diphosphate [EC 4.2.3.38]. Catalysed by alpha-bisabolene synthase (K14177).
- trans,trans-Farnesyl diphosphate <=> Nerolidol. Reaction R08374: trans,trans-Farnesyl diphosphate + H2O <=> Nerolidol + Diphosphate [EC 4.2.3.48]. Catalysed by (3S,6E)-nerolidol synthase (NES1, K14175).
- trans,trans-Farnesyl diphosphate <=> gamma-Humulene. Reaction R08540: trans,trans-Farnesyl diphosphate <=> gamma-Humulene + Diphosphate [EC 4.2.3.56]. Catalysed by gamma-humulene synthase (AG5, K14186).
- trans,trans-Farnesyl diphosphate <=> beta-Caryophyllene. Reaction R08541: trans,trans-Farnesyl diphosphate <=> beta-Caryophyllene + Diphosphate [EC 4.2.3.57]. Catalysed by alpha-humulene/beta-caryophyllene synthase (TPS21, K14184).
- trans,trans-Farnesyl diphosphate <=> Longifolene. Reaction R08542: trans,trans-Farnesyl diphosphate <=> Longifolene + Diphosphate [EC 4.2.3.58]. Catalysed by longifolene/alpha-longipinene synthase (TPS-LON, K14185).
- Lanosterol <=> 4,4-Dimethyl-5alpha-cholesta-8,14,24-trien-3beta-ol. Reaction R12323: Lanosterol + 6 Reduced ferredoxin + 6 H+ + 3 Oxygen <=> 4,4-Dimethyl-5alpha-cholesta-8,14,24-trien-3beta-ol + Formate + 6 Oxidized ferredoxin + 4 H2O [EC 1.14.15.36]. Catalysed by sterol 14alpha-demethylase (CYP51, K05917).
- Reaction R04804: Zymosterol <=> 5alpha-Cholesta-7,24-dien-3beta-ol [EC 5.3.3.5]. Catalysed by cholestenol Delta-isomerase (EBP, K01824).
- 5alpha-Cholesta-7,24-dien-3beta-ol <=> 7-Dehydrodesmosterol. Reaction R04667: 7-Dehydrodesmosterol + Reduced acceptor <=> 5alpha-Cholesta-7,24-dien-3beta-ol + Acceptor.
- 7-Dehydrodesmosterol <=> Desmosterol. Reaction R03724: Desmosterol + Acceptor <=> 7-Dehydrodesmosterol + Reduced acceptor.
- Desmosterol <=> Cholesterol. Reaction R01457: Cholesterol + NADP+ <=> Desmosterol + H+ + NADPH [EC 1.3.1.72]. Catalysed by Delta24-sterol reductase (DHCR24, DWF1, K09828).
- 7-Dehydrodesmosterol <=> 7-Dehydrocholesterol. Reaction R07507: 7-Dehydrodesmosterol + NADPH + H+ <=> 7-Dehydrocholesterol + NADP+ [EC 1.3.1.72]. Catalysed by Delta24-sterol reductase (DHCR24, DWF1, K09828).
- Reaction R09196: Nonaketamide tricyclic intermediate <=> Pretetramid.
- 9,14-Decaketide intermediate 1 <=> Tetracenomycin F2. Reaction R09355: 9,14-Decaketide intermediate 1 <=> Tetracenomycin F2 + Acyl-carrier protein.
- Long-chain acyl-[acyl-carrier protein] <=> 5'-Methylthioadenosine. Reaction R08940: Acyl-[acyl-carrier protein] + S-Adenosyl-L-methionine <=> Acyl-carrier protein + 5'-Methylthioadenosine + N-Acyl-L-homoserine lactone [EC 2.3.1.184]. Catalysed by acyl homoserine lactone synthase (lasI, K13060); acyl homoserine lactone synthase (rhlI, phzI, K13061); acyl homoserine lactone synthase (ainS, luxM, K13062); acyl homoserine lactone synthase (cinI, K20248); acyl homoserine lactone synthase (raiI, K20249); acyl homoserine lactone synthase (cciI, K20250); acyl homoserine lactone synthase (luxI, K22954); acyl homoserine lactone synthase (traI, avsI, K22955); acyl homoserine lactone synthase (expI, esaI, K22956); acyl homoserine lactone synthase (cviI, K22957); acyl homoserine lactone synthase (sinI, avsI, K22968).
- 5'-Methylthioadenosine <=> 5'-S-Methyl-5'-thioinosine. Reaction R09660: 5'-Methylthioadenosine + H2O <=> 5'-S-Methyl-5'-thioinosine + Ammonia [EC 3.5.4.31]. Catalysed by 5-methylthioadenosine/S-adenosylhomocysteine deaminase (mtaD, K12960).
- 5'-S-Methyl-5'-thioinosine <=> S-Methyl-5-thio-D-ribose 1-phosphate. Reaction R09668: 5'-S-Methyl-5'-thioinosine + Orthophosphate <=> Hypoxanthine + S-Methyl-5-thio-D-ribose 1-phosphate [EC 2.4.2.44]. Catalysed by 5'-methylthioinosine phosphorylase (mtiP, K19696).
- Succinate semialdehyde <=> 2,4-Dihydroxyhept-2-enedioate. Reaction R01647: Succinate semialdehyde + Pyruvate <=> 2,4-Dihydroxyhept-2-enedioate [EC 4.1.2.52]. Catalysed by 4-hydroxy-2-oxoheptanedioate aldolase (hpaI, hpcH, K02510).
- 4-Hydroxybutanoic acid <=> Succinate semialdehyde. Reaction R01644: 4-Hydroxybutanoic acid + NAD+ <=> Succinate semialdehyde + NADH + H+ [EC 1.1.1.61]. Catalysed by 4-hydroxybutyrate dehydrogenase (gbd, K00043); 4-hydroxybutyrate dehydrogenase / sulfolactaldehyde 3-reductase (yihU, K08318); 4-hydroxybutyrate dehydrogenase (4hbD, abfH, K18120).
- 4-Hydroxybutanoic acid <=> 4-Hydroxybutyryl-CoA. Reaction R05336: 4-Hydroxybutanoic acid + Acetyl-CoA <=> 4-Hydroxybutyryl-CoA + Acetate [EC 2.8.3.-]. Catalysed by 4-hydroxybutyrate CoA-transferase (cat2, abfT, K18122).
- 4-Hydroxybutanoic acid <=> 4-Hydroxybutyryl-CoA. Reaction R10758: 4-Hydroxybutanoic acid + ATP + CoA <=> 4-Hydroxybutyryl-CoA + ADP + Orthophosphate [EC 6.2.1.56]. Catalysed by 4-hydroxybutyrate---CoA ligase (ADP-forming) (K18593).
- Lathosterol <=> 5alpha-Cholesta-7,24-dien-3beta-ol. Reaction R05703: Lathosterol + NADP+ <=> 5alpha-Cholesta-7,24-dien-3beta-ol + NADPH + H+ [EC 1.3.1.72]. Catalysed by Delta24-sterol reductase (DHCR24, DWF1, K09828).
- gamma-Oxalocrotonate <=> 4-Hydroxy-2-oxopentanoate. Reaction R04223: gamma-Oxalocrotonate + H2O <=> 4-Hydroxy-2-oxopentanoate + CO2 [EC 4.1.1.-].
- 2-Hydroxy-2,4-pentadienoate <=> 2-Hydroxy-6-oxonona-2,4-diene-1,9-dioate. Reaction R02603: 2-Hydroxy-2,4-pentadienoate + Succinate <=> 2-Hydroxy-6-oxonona-2,4-diene-1,9-dioate + H2O [EC 3.7.1.14]. Catalysed by 2-hydroxy-6-oxonona-2,4-dienedioate hydrolase (mhpC, K05714).
- 2-Hydroxy-2,4-pentadienoate <=> 2-Hydroxy-6-keto-2,4-heptadienoate. Reaction R05138: 2-Hydroxy-2,4-pentadienoate + Acetate <=> 2-Hydroxy-6-keto-2,4-heptadienoate + H2O [EC 3.7.1.25]. Catalysed by 2-hydroxy-6-oxohepta-2,4-dienoate hydrolase (todF, K10702).
- 2-Hydroxy-2,4-pentadienoate <=> 2-Hydroxy-6-oxoocta-2,4,7-trienoate. Reaction R05362: 2-Hydroxy-6-oxoocta-2,4,7-trienoate + H2O <=> 2-Hydroxy-2,4-pentadienoate + Acrylic acid [EC 3.7.1.9]. Catalysed by 2-hydroxymuconate-semialdehyde hydrolase (dmpD, xylF, K10216).
- 2-Hydroxy-6-oxoocta-2,4,7-trienoate <=> 3-Vinylcatechol. Reaction R05404: 3-Vinylcatechol + Oxygen <=> 2-Hydroxy-6-oxoocta-2,4,7-trienoate [EC 1.13.11.2]. Catalysed by catechol 2,3-dioxygenase (dmpB, xylE, K00446); catechol 2,3-dioxygenase (catE, K07104).
- 3-Vinylcatechol <=> Styrene-cis-2,3-dihydrodiol. Reaction R05354: Styrene-cis-2,3-dihydrodiol + NAD+ <=> 3-Vinylcatechol + NADH + H+ [EC 1.3.1.19]. Catalysed by cis-1,2-dihydrobenzene-1,2-diol/chlorobenzene dihydrodiol dehydrogenase (todD, tcbB, K16269).
- 2-Hydroxy-2,4-pentadienoate <=> 2-Hydroxy-6-oxo-octa-2,4-dienoate. Reaction R05366: 2-Hydroxy-6-oxo-octa-2,4-dienoate + H2O <=> 2-Hydroxy-2,4-pentadienoate + Propanoate [EC 3.7.1.-]. Catalysed by 2-hydroxy-6-oxo-octa-2,4-dienoate hydrolase (etbD, K18092).
